Pathway figure: Comparison of the type II FAS and PKS pathways
Paper: Type II Fatty Acid and Polyketide Synthases: Deciphering Protein-Protein and Protein-Substrate Interactions. Aochiu Chen, et al. Nat Prod Rep. 2018 Oct 17;35(10):1029-1045. PMC6233901, F3
Possible Homo sapiens genes, matched automatically to the figure's text: NDUFAB1, AASDHPPT, MCAT

Caption: Comparison of the type II FAS and PKS pathways. Both the FAS and the PKS pathways begin with utilizing AcpS and FabD to generate its own malonyl-ACP. They start to diverge when entering the elongation cycle, in which the aromatic PKS pathway (red) only requires KS-CLF to produce polyketides while the polyene PKS pathway (blue) and FAS pathway (green) involve a NADPH-dependent ketoreductase (KR, or FabG in FAS) to reduce the β-carbonyl and a dehydratase (DH, or FabA and FabZ in FAS) to dehydrate the β–hydroxyacyl. The enoyl intermediate of the FAS pathway can subsequently be either reduced by the NADH-dependent FabI (dark green) or isomerized to its cis form by FabA (light green) before being further elongated by a ketoacylsynthase (FabF or FabB ). The latter pathway (light green) leads to the formation of unsaturated fatty acids.
